Retrograde and anterograde signaling in the crosstalk between chloroplast and nucleus
Retrograde and anterograde signaling in the crosstalk between chloroplast and nucleus. Masood Jan, et al. Front Plant Sci. 2022;13:980237. PMC9478734, F5

Tetrapyrrole biosynthesis and plastid gene expression with key enzymes. Retrograde signaling is mediated in part by tetrapyrrole intermediates. The different steps in tetrapyrrole biosynthesis are indicated by arrows. FLU as well as the amount of “free” heme control the rate of ALA Synthesis. Protoporphyrin IX can be converted either to Fe-protoporphyrin IX (heme), leading to phytochromobilin, or to Mg-protoporphyrin IX leading to chlorophyll a and chlorophyll b. The heme branch is mediated by GUN6 (Fe-chelatase), GUN2 (heme oxygenase), and GUN3 (phytochromobilin synthase). Heme acts as a positive regulator of photosynthesis-associated nuclear genes (PhANGs), but the nuclear components involved in heme signaling, as well as the precise process by which heme enters the nucleus, remain unclear. GUN5/CHLH and GUN4 (which binds the substrate and product of the Mg-chelatase-catalyzed process and activates the Mg-chelatase) are engaged in the chlorophyll branch. It is proposed that Mg-proto IX is exported from plastids via an unknown route and subsequently binds to HSP90, which in turn represses HY5 and prevents activation of PhANG expression. Enzymes involved in the tetrapyrrole biosynthetic pathway are indicated in red boxes. They are ALA, 5-aminolevulinic acid; HEMA, glutamyl-tRNA reductase; GSA, glutamate-1-semialdehyde 2,1-aminomutase; ALAD, 5-aminolevulinate dehydratase; PBGD, porphobilinogen deaminase; UROS, uroporphyrinogen III synthase; UROD, uroporphyrinogen III decarboxylase; CPO, coproporphyrinogen III oxidase; PPO, protoporphyrinogen IX oxidase; CHLH, Mg-chelatase H subunit; CHLI, Mg-chelatase I subunit; CHLD, Mg-chelatase D subunit; GUN4, regulator of Mg-chelatase; CHLM, Mg-proto IX methyltransferase; CRD1, Mg-proto IX monomethylester cyclase; POR, NADPH:protochlorophyllide oxidoreductase A, B and C; DVR, divinyl-protochlorophyllide reductase; CHLG, chlorophyll synthase; CAO, chlorophyllide a oxygenase; FC, ferrochelatase; HO/HY1, heme oxygenase; and phytochromobilin synthase (HY2).

Automatic matches of the figure's words to Homo sapiens gene names (unchecked): POR, CHIA, CRY1
